Seco-ergostanes

SwissLipids class SLM:000501262.
Parent class: Ergostane derivatives
ChEBI: CHEBI:36819
Lipid structures in the class: 4